# CcpA regulon

Organism: Clostridium acetobutylicum ATCC 824
Source: RegPrecise 3
Regulator type: Transcription factor
Regulation mode: repressor (activator)
Size: 161 genes in 92 operons
Method: comparative genomics reconstruction; positions are relative to the first gene's start codon

Regulated operons:
Operon licT
  Site: ATGAAAATGTTATCAT at -154 (score 4.7)
  licT (CAC0422): Beta-glucoside bgl operon antiterminator, BglG family
Operon sspA-CAC2371-hslO
  Site: TAAAAAACGTTATTAT at -72 (score 4.2)
  sspA (CAC2372): Small acid-soluble spore protein beta
  CAC2371: Methyltransferase (EC 2.1.1.-)
  hslO (CAC2370): Chaperonin
Operon msmE-msmF-msmG
  Site: ATGTAAACGATTTAAT at -45 (score 4.9)
  msmE (CAC3672): Multiple sugar ABC transporter, substrate-binding protein MsmE
  msmF (CAC3671): Multiple sugar ABC transporter, membrane-spanning permease protein MsmF
  msmG (CAC3670): Multiple sugar ABC transporter, membrane-spanning permease protein MsmG
Operon pbp
  Sites: ATGATAATGTTTTCAA at -308 (score 4.6); ATAAAAAATATTTAAT at -33 (score 4.3)
  pbp (CAC3683): Penicillin-binding protein
Operon CAC3500-frlC-frlD
  Sites: TTGAAAACGATTGTAT at -261 (score 4.3); AAATAAACATTAAAAT at -203 (score 3.9)
  CAC3500: Anaerobic dicarboxylate transport protein
  frlC (CAC3499): Predicted isomerase
  frlD (CAC3498): Fructoselysine kinase (EC 2.7.1.-)
Operon pelL-CAC0813
  Site: TTGTTAACGATAACAA at -165 (score 4.2)
  pelL (CAC0812): Predicted pectate lyase related protein, secreted
  CAC0813: Hypothetical protein
Operon bglC-xylS
  Sites: ATGTATACGATTTCTT at -102 (score 4.2); AAGAAAAAATATTATA at -38 (score 4)
  bglC (CAC1084): Aryl-phospho-beta-D-glucosidase (EC 3.2.1.86)
  xylS (CAC1085): Alpha-xylosidase (EC 3.2.1.177)
Operon CAC0635
  Site: TTTAATACGATTACAT at -197 (score 4.1)
  CAC0635: Hypothetical protein
Operon yxkH
  Sites: AAGATATCGTTTTCAA at -259 (score 4.1); AAAATAATGTTATAAT at -124 (score 3.9)
  yxkH (CAC0436): Possible polysaccharide deacetylase
Operon CAC1044
  Site: TTGATAACGTTATCTT at -261 (score 4.4)
  CAC1044: putative oxidoreductase
Operon CAC0270
  Site: ATAAAAAAAATAAATT at 27 (score 4)
  CAC0270: Hypothetical protein
Operon ccpA
  Site: TATAAAAAGATTATAA at -78 (score 4.2)
  ccpA (CAC3037): Catabolite control protein A, LacI family
Operon lacR
  Site: TTGAAAATGATACTAT at -86 (score 4.1)
  lacR (CAC2955): Lactose phosphotransferase system repressor lacR
Operon lacA-lacB-agaY-lacC-lacR
  Site: AAGTAAAAAATTTAAT at -38 (score 4.4)
  lacA (CAC2954): Galactose-6-phosphate isomerase, LacA subunit (EC 5.3.1.26)
  lacB (CAC2953): Galactose-6-phosphate isomerase, LacB subunit (EC 5.3.1.26)
  agaY (CAC2952): Tagatose-1,6-bisphosphate aldolase GatY (EC 4.1.2.-)
  lacC (CAC2951): Tagatose-6-phosphate kinase (EC 2.7.1.144)
  lacR (CAC2950): Lactose phosphotransferase system repressor lacR
Operon lacR-lacF-lacE-lacG
  Sites: ATGTAAACGAAAACAA at -134 (score 4.1); TAGAAAACGATAACTA at -77 (score 4.3); ATAAAAATTATTTAAA at -32 (score 4.2)
  lacR (CAC2966): Lactose phosphotransferase system repressor lacR
  lacF (CAC2965): PTS system, lactose-specific IIA component (EC 2.7.1.69)
  lacE (CAC2964): PTS system, lactose-specific IIBC component (EC 2.7.1.69)
  lacG (CAC2963): 6-phospho-beta-galactosidase (EC 3.2.1.85)
Operon sdaR
  Site: ATTAAAATGATTAAAA at -126 (score 4.6)
  sdaR (CAC2833): Sugar diacid utilization regulator SdaR
Operon uxaB-uxaA
  Site: ATATAAAAGAATACAA at -101 (score 3.9)
  uxaB (CAC0695): Altronate oxidoreductase (EC 1.1.1.58)
  uxaA (CAC0696): Altronate hydrolase (EC 4.2.1.7)
Operon CAC1457-CAC1458-CAC1459-CAC1460-CAC1461
  Site: ATTAAAATATTATTAA at -118 (score 4.1)
  CAC1457: PTS system, fructose- and mannose-inducible IIA component (EC 2.7.1.69)
  CAC1458: PTS system, fructose- and mannose-inducible IIB component (EC 2.7.1.69)
  CAC1459: PTS system, fructose- and mannose-inducible IIC component (EC 2.7.1.69)
  CAC1460: PTS system, fructose- and mannose-inducible IID component (EC 2.7.1.69)
  CAC1461: PTS system, fructose- and mannose-inducible putative EII component
Operon ispF
  Site: TTTAAAACTATTTCTT at -77 (score 4.3)
  ispF (CAC0434): 2-C-methyl-D-erythritol 2,4-cyclodiphosphate synthase (EC 4.6.1.12)
Operon bglP-bglH2
  Site: AAGAAAACGTTAACAG at 49 (score 4.1)
  bglP (CAC1407): PTS system, beta-glucoside-specific IIBCA component (EC 2.7.1.69)
  bglH2 (CAC1408): Aryl-phospho-beta-D-glucosidase (EC 3.2.1.86)
Operon mtlA
  Site: TTGAAAACGTATACCA at -112 (score 3.9)
  mtlA (CAC0154): PTS system, mannitol-specific IIBC component (EC 2.7.1.69)
Operon CAC0019
  Site: ATGAAATCACTTTCAT at -88 (score 4)
  CAC0019: Transcriptional regulator, TetR family
Operon glcK
  Site: AAGAAAATTATAAATT at -349 (score 4)
  glcK (CAC2613): Glucokinase (EC 2.7.1.2)
Operon arb43-araT
  Sites: TTGAGAAAGATAAAAT at -94 (score 4); ATGAAAAAATATTAAA at 7 (score 4.3)
  arb43 (CAC1529): Alpha-L-arabinofuranosidase II precursor (EC 3.2.1.55)
  araT (CAC1530): Putative arabinoside transporter
Operon CAC1354
  Site: ATGAAAAAAATTTTAA at -197 (score 4.5)
  CAC1354: PTS system, predicted maltose-specific IIA component (EC 2.7.1.69)
Operon nagE
  Site: TTGTAAACGATGTAAA at -219 (score 4.1)
  nagE (CAC1353): PTS system, N-acetylglucosamine-specific IIBC component (EC 2.7.1.69)
Operon gamP
  Site: ATTTTAAAGATAAAAT at -31 (score 4)
  gamP (CAC0570): PTS system, predicted glucoseamine-specific IICBA component
Operon CAC2810
  Site: TTGTTAAAAATTAAAT at -32 (score 4.2)
  CAC2810: Possible secreted glucoamylase
Operon xynT
  Site: TTGAAAACGTTTAGTG at -41 (score 3.9)
  xynT (CAC3422): Xyloside transporter XynT
Operon ptgA
  Site: TTTAAAAAATTATTTT at 3 (score 4.1)
  ptgA (CAC3427): PTS system, glucose-specific IIA component (EC 2.7.1.69)
Operon xynT-xynD
  Sites: TTGAAAAAGTTTGTAT at -69 (score 4.4); ATGTAAATAATTACAA at -35 (score 4.4)
  xynT (CAC3451): Xyloside transporter XynT
  xynD (CAC3452): Beta-xylosidase (EC 3.2.1.37)
Operon manB
  Site: TTGTAAATTATTAAAA at -147 (score 4.3)
  manB (CAC0538): Beta-mannanase ManB-like enzyme
Operon manB-manB
  Site: ATAAAAACTTTATAAA at -58 (score 4.2)
  manB (CAC0539): Beta-mannanase ManB-like enzyme
  manB (CAC0540): Beta-mannanase ManB-like enzyme
Operon CAC3669-CAC3668
  Site: ATGTATATGTTTTCAT at -69 (score 4.3)
  CAC3669: Transcriptional regulator, MarR family
  CAC3668: Predicted transporter protein
Operon pykA
  Site: ATTAAAAATTTTATAA at -168 (score 4.2)
  pykA (CAC2660): Pyruvate carboxyl transferase (EC 6.4.1.1)
Operon CAC0987-CAC0988
  Site: ATGAAAAAAATTACAT at -155 (score 4.6)
  CAC0987: Hypothetical protein
  CAC0988: Probably membrane protein
Operon xylS2
  Site: ATGAAAACGATATCTA at 120 (score 4.6)
  xylS2 (CAC2252): Alpha-xylosidase (EC 3.2.1.177)
Operon CAC0767
  Site: ATAAAAAAGTTTAAAA at -37 (score 4.6)
  CAC0767: Fe-S oxidoreductase
Operon CAC2547
  Sites: TTAAAAAAGATTAATA at -193 (score 4.3); AAGTAAACGATAATAT at -124 (score 4.3)
  CAC2547: Possible membrane-associated methyl-accepting chemotaxis protein fused to HAMP domain
Operon serB
  Site: ATAATAAAATTATAAT at -66 (score 3.9)
  serB (CAC0263): Phosphoserine phosphatase (EC 3.1.3.3)
Operon amyA
  Sites: AAGAAAAAGCTTACTT at 20 (score 4.2); AAGTAATCGTTTTCAA at 86 (score 4.2)
  amyA (CAP0098): Alpha-amylase (EC 3.2.1.1)
Operon galK-galE-galT-galR
  Site: ATGAAAATGTTTTCTT at 55 (score 4.8)
  galK (CAC2959): Galactokinase (EC 2.7.1.6)
  galE (CAC2960): UDP-glucose 4-epimerase (EC 5.1.3.2)
  galT (CAC2961): Galactose-1-phosphate uridylyltransferase (EC 2.7.7.10)
  galR (CAC2962): Transcription regulator of galactose utilization, LacI family
Operon oppA-oppB-oppC-oppD-oppF
  Site: TAGAAAACGTTATAAA at 112 (score 4.5)
  oppA (CAC0176): Oligopeptide ABC transporter, periplasmic oligopeptide-binding protein OppA (TC 3.A.1.5.1)
  oppB (CAC0177): Oligopeptide transport system permease protein OppB (TC 3.A.1.5.1)
  oppC (CAC0178): Oligopeptide transport system permease protein OppC (TC 3.A.1.5.1)
  oppD (CAC0179): Oligopeptide transport ATP-binding protein OppD (TC 3.A.1.5.1)
  oppF (CAC0180): Oligopeptide transport ATP-binding protein OppF (TC 3.A.1.5.1)
Operon yvbX
  Site: TTGTAATCATTTTCAA at 43 (score 4.2)
  yvbX (CAC1556): Putative peptidoglycan hydrolase YvbX, not involved in spore germination
Operon cggR-gapC-pgk-tpi-pgm-eno
  Site: ATGAAAAAATTATATT at -117 (score 4.5)
  cggR (CAC0708): Central glycolytic genes regulator
  gapC (CAC0709): NAD-dependent glyceraldehyde-3-phosphate dehydrogenase (EC 1.2.1.12)
  pgk (CAC0710): Phosphoglycerate kinase (EC 2.7.2.3)
  tpi (CAC0711): Triosephosphate isomerase (EC 5.3.1.1)
  pgm (CAC0712): 2,3-bisphosphoglycerate-independent phosphoglycerate mutase (EC 5.4.2.1)
  eno (CAC0713): Enolase (EC 4.2.1.11)
Operon CAC2534
  Sites: AAGAAAACGTTGTCTT at -190 (score 4.1); TTGAAAAAAATTTAAT at -82 (score 4.6)
  CAC2534: Putative metal-dependent phosphohydrolase
Operon rny
  Site: TTGTAAACTCTTTAAT at -183 (score 4.1)
  rny (CAC1816): Ribonuclease Y
Operon YkgB
  Site: ATGAAAAGGTTTATAT at 10 (score 4.5)
  YkgB (CAC0086): Predicted 6-phosphogluconolactonase
Operon kdpA/atkA-kdpB-kdpC-kdpX-kdpD-kdpE
  Site: TTGAAAACATTATCAT at -332 (score 4.6)
  kdpA/atkA (CAC3682): Potassium-transporting ATPase A chain (EC 3.6.3.12) (TC 3.A.3.7.1)
  kdpB (CAC3681): Potassium-transporting ATPase B chain (EC 3.6.3.12) (TC 3.A.3.7.1)
  kdpC (CAC3680): Potassium-transporting ATPase C chain (EC 3.6.3.12) (TC 3.A.3.7.1)
  kdpX (CAC3679): Uncharacterized protein of kdp operon, kdpX
  kdpD (CAC3678): Osmosensitive K+ channel histidine kinase KdpD (EC 2.7.3.-)
  kdpE (CAC3677): Transcription regulator of potassium transport, OmpR family
Operon ptnA-manY-ptnD
  Site: ATGAAAACGTATTAAT at -321 (score 4.6)
  ptnA (CAP0066): PTS system, mannose-specific IIBA component (EC 2.7.1.69)
  manY (CAP0067): PTS system, mannose-specific IIC component (EC 2.7.1.69)
  ptnD (CAP0068): PTS system, mannose-specific IID component (EC 2.7.1.69)
Operon CAC3648
  Site: TGGAAAACATTTTCAT at -341 (score 4.4)
  CAC3648: Acetyltransferase
Operon abrB
  Site: ATGAAAAAAATTAAAT at -108 (score 4.7)
  abrB (CAC3647): Transition state regulatory protein AbrB
Operon mepA
  Site: ATGAAAACATTAAAAT at -154 (score 4.6)
  mepA (CAC3295): Multi antimicrobial extrusion protein (Na(+)/drug antiporter), MATE family
Operon CAC0535
  Site: ATAAAAAAATTTTAAA at -156 (score 4.4)
  CAC0535: Metal-dependent hydrolase of the beta-lactamase superfamily II
Operon bglH
  Site: ATGATAACCTTATCAT at -151 (score 3.9)
  bglH (CAC0743): Aryl-phospho-beta-D-glucosidase (EC 3.2.1.86)
Operon xylT-araA-tal-tkt-galM
  Sites: TATAAAAATTTATCAT at -79 (score 4); ATGAAATCGTTTAAAA at -61 (score 4.6)
  xylT (CAC1345): Arabinose-proton symporter
  araA (CAC1346): L-arabinose isomerase (EC 5.3.1.4)
  tal (CAC1347): Transaldolase (EC 2.2.1.2)
  tkt (CAC1348): Transketolase (EC 2.2.1.1)
  galM (CAC1349): L-arabinose-specific 1-epimerase (mutarotase)
Operon xylB-CAC2611-CAC2610
  Sites: ATGAAAAAGTTTACAA at -104 (score 4.9); TTTAAAAAGTTATTTA at -35 (score 4.2)
  xylB (CAC2612): Xylulose kinase (EC 2.7.1.17)
  CAC2611: Hypothetical protein
  CAC2610: Predicted xylose isomerase
Operon araD-araA
  Sites: TAGAAAAAGAAAACTT at -157 (score 3.9); TGGTAAACGTTTTACT at -105 (score 4)
  araD (CAC1341): L-ribulose-5-phosphate 4-epimerase (EC 5.1.3.4)
  araA (CAC1342): L-arabinose isomerase (EC 5.3.1.4)
Operon xylR
  Site: AAGAAAAAATATACAT at -122 (score 4.1)
  xylR (CAC3673): Transcription repressor of xylose utilization, ROK family
Operon nifJ2
  Site: TTGAAAAAAATTTTAT at -117 (score 4.5)
  nifJ2 (CAC2229): Pyruvate-flavodoxin oxidoreductase (EC 1.2.7.-)
Operon eglA
  Site: CAGATAACGTTTACAA at -76 (score 3.9)
  eglA (CAC0706): Endo-1,4-beta glucanase (EC 3.2.1.4) (fused to two ricin-B-like domains)
Operon uxaC
  Site: AAATAAAAATTTATAA at -335 (score 3.9)
  uxaC (CAC0692): Uronate isomerase (EC 5.3.1.12)
Operon CAC3272-CAC3273
  Sites: ATGTAAATCTTTAAAA at -114 (score 4.1); ATAAAAATATTTTAAA at -75 (score 4.3)
  CAC3272: Possible surface protein, responsible for cell interaction; contains cell adhesion domain and ChW-repeats
  CAC3273: Possible surface protein, responsible for cell interaction; contains cell adhesion domain and ChW-repeats
Operon CAC3274
  Site: ATTTAAATTTTAATAT at -104 (score 3.9)
  CAC3274: Possible surface protein, responsible for cell interaction; contains cell adhesion domain and ChW-repeats
Operon CAC3275
  Sites: ATTTAAACTATTTTAA at -107 (score 4.1); ATTAAATCTTTTTCTT at -87 (score 4)
  CAC3275: Possible surface protein, responsible for cell interaction; contains cell adhesion domain and ChW-repeats
Operon CAP0002
  Site: ATGAATACGTTTTATT at -167 (score 4.4)
  CAP0002: Possible surface protein, responsible for cell interaction; contains cell adhesion domain and ChW-repeats
Operon CAP0003
  Site: AAGAAAACGATATAAT at -48 (score 4.6)
  CAP0003: Possible surface protein, responsible for cell interaction; contains cell adhesion domain and ChW-repeats
Operon CAC3279-CAC3280
  Site: AAGTAATCTTTTAAAT at -131 (score 4)
  CAC3279: Possible surface protein, responsible for cell interaction; contains cell adhesion domain and ChW-repeats
  CAC3280: Possible surface protein, responsible for cell interaction; contains cell adhesion domain and ChW-repeats
Operon lrgA-lrgB-CAC0610
  Sites: AATTAAAATTTTATAA at -150 (score 3.9); ATGTAATCGTTATTAT at -119 (score 4.2)
  lrgA (CAC0612): Antiholin-like protein LrgA
  lrgB (CAC0611): LrgA-associated membrane protein LrgB
  CAC0610: Hypothetical protein
Operon CAC2851
  Site: ATGAAATCGATTATAA at -61 (score 4.4)
  CAC2851: Transcriptional regulator, GntR family
Operon CAC2689
  Site: ATGAAAACGTATATAA at -148 (score 4.4)
  CAC2689: Hypothetical protein
Operon CAC0423-scrK-sacA
  Site: AATTAAAAGTTTTATA at -249 (score 4.2)
  CAC0423: PTS system, sucrose-specific IIBCA component (EC 2.7.1.69)
  scrK (CAC0424): Fructokinase (EC 2.7.1.4)
  sacA (CAC0425): Sucrose-6-phosphate hydrolase (EC 3.2.1.26)
Operon CAP0160
  Site: AAGAAAATGTTTTCAA at -170 (score 4.7)
  CAP0160: Predicted cell-surface chitinase
Operon CAC0532-glvA
  Site: TTGAAAAGGTTTTCTT at -202 (score 4.4)
  CAC0532: PTS system, maltose and glucose-specific IICB component (EC 2.7.1.69)
  glvA (CAC0533): Maltose-6'-phosphate glucosidase (EC 3.2.1.122)
Operon glpP-glpK
  Site: AGGATAATGTTTACTT at -26 (score 4.1)
  glpP (CAC1320): Glycerol uptake operon antiterminator regulatory protein
  glpK (CAC1321): Glycerol kinase (EC 2.7.1.30)
Operon araE
  Site: ATGAAAACGTTATATA at -91 (score 4.7)
  araE (CAC1339): Arabinose-proton symporter
Operon lipG-ipyR
  Site: ATTAAAAAAATTTAAA at -189 (score 4.4)
  lipG (CAP0097): Putative hydrolase
  ipyR (CAP0096): Inorganic pyrophosphatase
Operon solR
  Site: TTGAAAACATTTTCTT at -170 (score 4.6)
  solR (CAP0161): Transcription regulator of butanol and acetone formation
Operon lacB
  Site: TATAAAAAGTTTTATA at -63 (score 4.3)
  lacB (CAC2514): Probable beta-galactosidase B (EC 3.2.1.23)
Operon CAC0421
  Site: ATGATAACATTTTCAT at -137 (score 4.5)
  CAC0421: Predicted membrane protein
Operon mpg
  Site: ATGTAAACGTTAATAT at -124 (score 4.6)
  mpg (CAC2981): Mannose-1-phosphate guanylyltransferase (EC 2.7.7.13 ) / Phosphomannomutase (EC 5.4.2.8)
Operon pelL2
  Site: TAGTAAAAGATTTTTT at -47 (score 4.3)
  pelL2 (CAC1968): Pectate lyase, secreted, polysaccharide lyase family
Operon pelL2
  Sites: AATAAAAAGTTTTACA at -129 (score 4); ATGTTAACGTTAACAT at -44 (score 4.4)
  pelL2 (CAP0056): Pectate lyase, secreted, polysaccharide lyase family
Operon mutT1-CAC2827
  Sites: ATATTAAAATTTTCAA at -94 (score 3.9); AAGAAAACGATTATAT at -70 (score 4.6)
  mutT1 (CAC2828): Mutator mutT protein (7,8-dihydro-8-oxoguanine-triphosphatase) (EC 3.6.1.-)
  CAC2827: Predicted S-adenosylmethionine-dependent methyltransferase
Operon gluA
  Site: TTGTAAATGTTTTCAT at -50 (score 4.7)
  gluA (CAC1075): Periplasmic beta-glucosidase family protein
Operon CAC0383-licB-bglC-licC
  Site: ACTAAAATGTTTACAT at -153 (score 4)
  CAC0383: PTS system, cellobiose-specific IIA component (EC 2.7.1.69)
  licB (CAC0384): PTS system, cellobiose-specific IIB component (EC 2.7.1.69)
  bglC (CAC0385): Beta-glucosidase (EC 3.2.1.21)
  licC (CAC0386): PTS system, cellobiose-specific IIC component (EC 2.7.1.69)
Operon fruA
  Site: TTGAAAACGTTTTTAT at -51 (score 4.9)
  fruA (CAC1462): Fructanase (EC 3.2.1.80) / Levanase (EC 3.2.1.65)
Operon manB
  Site: TTGTAAACGTTTTTAT at -158 (score 4.8)
  manB (CAC0332): Beta-mannanase (EC 3.2.1.78)
Operon CAC0164-CAC0165
  Site: TTGAAAACGCTATCAT at -38 (score 4.4)
  CAC0164: ABC transporter, ATP binding-protein
  CAC0165: ABC transporter permease protein
Operon glnN
  Sites: ATGAAAAAATTTACAA at -202 (score 4.6); TAGTAAACGTTTTCTT at -157 (score 4.5)
  glnN (CAC2658): Glutamine synthetase type III, GlnN (EC 6.3.1.2)
Operon ganA
  Site: TAGAAAACGATTTCTT at -56 (score 4.6)
  ganA (CAC2570): Arabinogalactan endo-1,4-beta-galactosidase
Operon CAC0358-CAC0357-CAC0356-pgl
  Site: AATAAAATTTTTAAAT at 3 (score 4.2)
  CAC0358: Predicted polysaccharide deacetylase
  CAC0357: Permease of the Na:galactoside symporter family
  CAC0356: Conserved hypothetical protein
  pgl (CAC0355): Polygalacturonase (EC 3.2.1.15)

Biological process: Carbohydrate metabolism
Effector: HPr, phosphocarrier protein
Regulator family: LacI
Regulator locus tag: CAC3037
Regulog: CcpA - Clostridia-1
